DDX17: innate immunity interactions
Curated in InnateDB. Organism: Homo sapiens.

- APP physically associates with DDX17 (physical association). protein array, PMID 21832049
- EEB physically associates with DDX17 (physical association). anti bait coimmunoprecipitation, epithelial cell, prostate gland, PMID 24457600
- NFAT5 forms a complex with DHX9, PARP1, EFTUD2, DDX21, HNRNPF, HNRNPM, DDX17, HSPA8, PRKDC, HSP90AB1, SNRNP200, XRCC5, HNRNPK, HNRNPU (complex assembly). anti tag coimmunoprecipitation, epithelial cell, embryonic kidney cell line, PMID 17148781